bisphenol B
Drosophila melanogaster, Comparative Toxicogenomics Database, MeSH C492482

Effects on cell and tissue processes:
- bisphenol B results in decreased larval development (PMID 37269611)
- bisphenol B affects mushroom body development (PMID 37269611)
- bisphenol B results in decreased negative gravitaxis (PMID 37269611)
- bisphenol B affects pupation (PMID 37269611)
